# D-arabinan exo beta-(1,2)-arabinofuranosidase (non-reducing end)
KEGG ortholog K27493
Symbol: exoMA2
EC: 3.2.1.224

[Functional classification]
* KEGG Orthology (KO) > Not Included in Pathway or Brite > Unclassified: metabolism > Enzymes with EC numbers
* Enzymes > 3. Hydrolases > 3.2  Glycosylases > 3.2.1  Glycosidases, i.e. enzymes that hydrolyse O- and S-glycosyl compounds > 3.2.1.224  D-arabinan exo beta-(1,2)-arabinofuranosidase (non-reducing end)

[Cross-references]
* COG: COG4354
* CAZy: GH116

[References]
* Shimokawa M et al. Identification and characterization of endo-alpha-, exo-alpha-, and exo-beta-D-arabinofuranosidases degrading lipoarabinomannan and arabinogalactan of mycobacteria. Nat Commun 14:5803 (2023) doi:10.1038/s41467-023-41431-2
